Pathway figure: Glucose metabolism in the brain
Paper: Glucose metabolism: A link between traumatic brain injury and Alzheimer’s disease. Xiao-Jian Xu, et al. Chin J Traumatol. 2021 Feb;24(1):5-10. PMC7878452, F1
Possible Homo sapiens genes, matched automatically to the figure's text: GPI, PFKFB3, GAPDH

Caption: Schematic diagram of glucose metabolism in the brain. Glucose is transported via glucose transporter 1 (GLUT1) across the endothelial cells of the blood-brain barrier, and then enters neurons and astrocytes through GLUT3 and GLUT1. In neurons, HK catalyzes the conversion of glucose to glucose-6-P, which is the irreversible process and ATP-driven phosphorylation. Glucose-6-P, the crossroad-metabolite, connects different pathways of intracellular glucose metabolism. It can be catabolized by glycolysis in cytoplasm to produce pyruvate. Pyruvate can then enter mitochondria and be subsequently utilized to generate ATP via TCA cycle and oxidative phosphorylation. Additionally, glucose-6-P can also enter the pentose phosphate pathway (PPP), which is the main source of reducing equivalents (NADPH) and provides the precursors for biomacromolecules synthesis such as ribose-5-P. In astrocytes, glutamatergic neurotransmission can induce the astrocyte-neuron lactate shuttle (ANLS). Increased lactate in astrocytes is shuttled to neurons by monocarboxylate transporters, which can be used by neurons to generate ATP.HK: hexokinase; GPI: glucose-6-phosphate isomerase; Fru-6-P: fructose-6-phosphate; PFK: phosphofructokinase-1; GAPDH: glyceraldehydes-3-phophate dehydrogenase; GA3P: glyceraldehydes-3-phosphate; 1,3-BPG: 1,3-bisphosphoglycerate; TCA: tricarboxylic acid cycle; Fru-1,6-P2: fructose-1,6-bisphosphate; Fru-2,6-P2: fructose-2,6-bisphosph ate; PFKFB3: 6-phosphofructose-2-Kinase/fructose-2,6-bisphophatase-3; LDH: lactate dehydrogenase.
